Target: PLEK2
Organism: Homo sapiens
Identifier: Q9NYT0
Protein name: Pleckstrin-2

Regulation collected from pathway and interaction resources:
1. ESR1 (Estrogen receptor) regulates transcription of PLEK2 [HTRIdb; PMID 18414489]
2. NR1I2 (Nuclear receptor subfamily 1 group I member 2) induces transcription of PLEK2 [HTRI, HTRIdb, DoRothEA confidence D; PMID 19129222]

Intercellular roles and location: intracellular